# interleukin 12B
KEGG ortholog K05425
Symbol: IL12B

[Pathways]
  Cytokine-cytokine receptor interaction (map04060)
  Toll-like receptor signaling pathway (map04620)
  RIG-I-like receptor signaling pathway (map04622)
  C-type lectin receptor signaling pathway (map04625)
  JAK-STAT signaling pathway (map04630)
  Th1 and Th2 cell differentiation (map04658)
  Alcoholic liver disease (map04936)
  Type I diabetes mellitus (map04940)
  Pertussis (map05133)
  Legionellosis (map05134)
  Leishmaniasis (map05140)
  Chagas disease (map05142)
  African trypanosomiasis (map05143)
  Toxoplasmosis (map05145)
  Amoebiasis (map05146)
  Tuberculosis (map05152)
  Measles (map05162)
  Influenza A (map05164)
  Herpes simplex virus 1 infection (map05168)
  Coronavirus disease - COVID-19 (map05171)
  Pathways in cancer (map05200)
  Proteoglycans in cancer (map05205)
  Inflammatory bowel disease (map05321)
  Allograft rejection (map05330)
  Lipid and atherosclerosis (map05417)

[Diseases]
  IFN-gamma/IL-12 axis (H00089)

[Functional classification]
  KEGG Orthology (KO) > Brite Hierarchies > Protein families: signaling and cellular processes > Cytokines and neuropeptides
  KEGG Orthology (KO) > Brite Hierarchies > Protein families: signaling and cellular processes > Glycosaminoglycan binding proteins
  Cytokines and neuropeptides > Cytokines > Interleukins
  Glycosaminoglycan binding proteins > Heparan sulfate / Heparin > Cytokines

[Genes in model organisms]
  Homo sapiens (human): IL12B
  Mus musculus (house mouse): Il12b
  Rattus norvegicus (rat): Il12b
  Danio rerio (zebrafish): il12b2, il12ba

[Cross-references]
  GO: 0005143

[References]
  Gubler U et al. Coexpression of two distinct genes is required to generate secreted bioactive cytotoxic lymphocyte maturation factor. Proc Natl Acad Sci U S A 88:4143-7 (1991) PMID:1674604
  Klinke DJ 2nd. A multiscale systems perspective on cancer, immunotherapy, and Interleukin-12. Mol Cancer 9:242 (2010) doi:10.1186/1476-4598-9-242
